Organism: Wolbachia sp. subsp. Drosophila simulans (strain wRi)

Sub-pathway: protein N(6)-(lipoyl)lysine from octanoyl-[acyl-carrier-protein]
Step 2 of 2: Lipoyl synthase, gene lipA (WRi_003970), UniProt C0R2Q4, EC 2.8.1.8
  [[Fe-S] cluster scaffold protein carrying a second [4Fe-4S](2+) cluster] + N(6)-octanoyl-L-lysyl-[protein] + 2 oxidized [2Fe-2S]-[ferredoxin] + 2 S-adenosyl-L-methionine + 4 H(+) = [[Fe-S] cluster scaffold protein] + N(6)-[(R)-dihydrolipoyl]-L-lysyl-[protein] + 4 Fe(3+) + 2 hydrogen sulfide + 2 5'-deoxyadenosine + 2 L-methionine + 2 reduced [2Fe-2S]-[ferredoxin] [RHEA:16585]
  Cofactors: [4Fe-4S] cluster
  Location: Cytoplasm
  Function: Catalyzes the radical-mediated insertion of two sulfur atoms into the C-6 and C-8 positions of the octanoyl moiety bound to the lipoyl domains of lipoate-dependent enzymes, thereby converting the octanoylated domains into lipoylated derivatives.
  Evidence for the pathway: by sequence model

Pathway: protein lipoylation via endogenous pathway (protein modification) in Wolbachia sp. subsp. Drosophila simulans (strain wRi).
